Glycerophospholipid Metabolism in Escherichia coli W (part 2 of 2)
Subsystem of iWFL_1372, a genome-scale metabolic model of Escherichia coli W. It holds 246 reactions and 24 genes.

- 2-Acyl-sn-glycero-3-phosphoglycerol (n-C18:1) + ATP + Octadecenoate (n-C18:1) => AMP + Phosphatidylglycerol (dioctadec-11-enoyl, n-C18:1) + Diphosphate in the cytosol. 2-acyl-glycerophospho-glycerol acyltransferase (n-C18:1), encoded by aas.
- Acetol cytosol + H+ + NADH => (R)-Propane-1,2-diol + NAD+ in the cytosol. Aldose reductase (acetol), encoded by gldA.
- Glycerophosphoserine + H2O => Glycerol 3-phosphate + H+ + L-Serine in the periplasm. Glycerophosphodiester phosphodiesterase (Glycerophosphoserine) (EC 3.1.4.46), encoded by glpQ.
- Sn-Glycero-3-phospho-1-inositol + H2O => Glycerol 3-phosphate + H+ + Myo-Inositol in the cytosol. Glycerophosphodiester phosphodiesterase (Glycerophosphoinositol) (EC 3.1.4.44), encoded by ugpQ.
- Sn-Glycero-3-phospho-1-inositol + H2O => Glycerol 3-phosphate + H+ + Myo-Inositol in the periplasm. Glycerophosphodiester phosphodiesterase (Glycerophosphoinositol) (EC 3.1.4.44), encoded by glpQ.
- Sn-Glycero-3-phosphocholine + H2O => Choline + Glycerol 3-phosphate + H+ in the cytosol. Glycerophosphodiester phosphodiesterase (Glycerophosphocholine) (EC 3.1.4.46, 3.1.4.2), encoded by ugpQ.
- Sn-Glycero-3-phosphocholine + H2O => Choline + Glycerol 3-phosphate + H+ in the periplasm. Glycerophosphodiester phosphodiesterase (Glycerophosphocholine) (EC 3.1.4.46, 3.1.4.2), encoded by glpQ.
- Glycerophosphoserine + H2O => Glycerol 3-phosphate + H+ + L-Serine in the cytosol. Glycerophosphodiester phosphodiesterase (Glycerophosphoserine) (EC 3.1.4.46), encoded by ugpQ.
- 2-dodecanoyl-sn-glycerol 3-phosphate + H2O => Dodecanoate (n-C12:0) + Glycerol 3-phosphate + 2 H+ in the cytosol. Lysophospholipase L2 (2-acylglycerophosphotidate, n-C12:0) (EC 3.1.1.5), encoded by pldB.
- 2-tetradecanoyl-sn-glycerol 3-phosphate + H2O => Glycerol 3-phosphate + 2 H+ + Tetradecanoate (n-C14:0) in the cytosol. Lysophospholipase L2 (2-acylglycerophosphotidate, n-C14:0) (EC 3.1.1.5), encoded by pldB.
- 2-tetradec-7-enoyl-sn-glycerol 3-phosphate + H2O => Glycerol 3-phosphate + 2 H+ + Tetradecenoate (n-C14:1) in the cytosol. Lysophospholipase L2 (2-acylglycerophosphotidate, n-C14:1) (EC 3.1.1.5), encoded by pldB.
- 2-hexadecanoyl-sn-glycerol 3-phosphate + H2O => Glycerol 3-phosphate + 2 H+ + Hexadecanoate (n-C16:0) in the cytosol. Lysophospholipase L2 (2-acylglycerophosphotidate, n-C16:0) (EC 3.1.1.5), encoded by pldB.
- 2-hexadec-9-enoyl-sn-glycerol 3-phosphate + H2O => Glycerol 3-phosphate + 2 H+ + Hexadecenoate (n-C16:1) in the cytosol. Lysophospholipase L2 (2-acylglycerophosphotidate, n-C16:1), encoded by pldB.
- 2-octadecanoyl-sn-glycerol 3-phosphate + H2O => Glycerol 3-phosphate + 2 H+ + Octadecanoate (n-C18:0) in the cytosol. Lysophospholipase L2 (2-acylglycerophosphotidate, n-C18:0) (EC 3.1.1.5), encoded by pldB.
- 2-octadec-11-enoyl-sn-glycerol 3-phosphate + H2O => Glycerol 3-phosphate + 2 H+ + Octadecenoate (n-C18:1) in the cytosol. Lysophospholipase L2 (2-acylglycerophosphotidate, n-C18:1), encoded by pldB.
- 2-Acyl-sn-glycero-3-phosphoethanolamine (n-C12:0) + H2O => Dodecanoate (n-C12:0) + Sn-Glycero-3-phosphoethanolamine + H+ in the cytosol. Lysophospholipase L2 (2-acylglycerophosphoethanolamine, n-C12:0), encoded by pldB.
- 2-Acyl-sn-glycero-3-phosphoethanolamine (n-C14:0) + H2O => Sn-Glycero-3-phosphoethanolamine + H+ + Tetradecanoate (n-C14:0) in the cytosol. Lysophospholipase L2 (2-acylglycerophosphoethanolamine, n-C14:0), encoded by pldB.
- 2-Acyl-sn-glycero-3-phosphoethanolamine (n-C14:1) + H2O => Sn-Glycero-3-phosphoethanolamine + H+ + Tetradecenoate (n-C14:1) in the cytosol. Lysophospholipase L2 (2-acylglycerophosphoethanolamine, n-C14:1), encoded by pldB.
- 2-Acyl-sn-glycero-3-phosphoethanolamine (n-C16:0) + H2O => Sn-Glycero-3-phosphoethanolamine + H+ + Hexadecanoate (n-C16:0) in the cytosol. Lysophospholipase L2 (2-acylglycerophosphoethanolamine, n-C16:0) (EC 3.1.1.5), encoded by pldB.
- 2-Acyl-sn-glycero-3-phosphoethanolamine (n-C16:1) + H2O => Sn-Glycero-3-phosphoethanolamine + H+ + Hexadecenoate (n-C16:1) in the cytosol. Lysophospholipase L2 (2-acylglycerophosphoethanolamine, n-C16:1), encoded by pldB.
- 2-Acyl-sn-glycero-3-phosphoethanolamine (n-C18:0) + H2O => Sn-Glycero-3-phosphoethanolamine + H+ + Octadecanoate (n-C18:0) in the cytosol. Lysophospholipase L2 (2-acylglycerophosphoethanolamine, n-C18:0) (EC 3.1.1.5), encoded by pldB.
- 2-Acyl-sn-glycero-3-phosphoethanolamine (n-C18:1) + H2O => Sn-Glycero-3-phosphoethanolamine + H+ + Octadecenoate (n-C18:1) in the cytosol. Lysophospholipase L2 (2-acylglycerophosphoethanolamine, n-C18:1), encoded by pldB.
- 2-Acyl-sn-glycero-3-phosphoglycerol (n-C12:0) + H2O => Dodecanoate (n-C12:0) + Glycerophosphoglycerol + H+ in the cytosol. Lysophospholipase L2 (2-acylglycerophosphoglycerol, n-C12:0), encoded by pldB.
- H2O + Phosphatidylglycerophosphate (didodecanoyl, n-C12:0) => Phosphatidylglycerol (didodecanoyl, n-C12:0) + Phosphate in the periplasm. Phosphatidylglycerol phosphate phosphatase (periplasm, n-C14:0) (EC 3.1.3.27), encoded by pgpA or pgpB.
- 2 Phosphatidylglycerol (didodecanoyl, n-C12:0) <=> Cardiolipin (tetradodecanoyl, n-C12:0) + Glycerol in the periplasm. Cardiolipin synthase (periplasmic, n-C12:0), encoded by ybhO or cls.
- Cardiolipin (tetradodecanoyl, n-C12:0) + H2O => H+ + 1,2-didodecanoyl-sn-glycerol 3-phosphate + Phosphatidylglycerol (didodecanoyl, n-C12:0) in the periplasm. Cardiolipin hydrolase (periplasm, n-C12:0), no gene assigned.
- H2O + 1,2-didodecanoyl-sn-glycerol 3-phosphate => 1,2-Diacyl-sn-glycerol (didodecanoyl, n-C12:0) + Phosphate in the periplasm. Phosphatidate phosphatase (periplasmic, n-C12:0), encoded by pgpB.
- H2O + 1,2-didodecanoyl-sn-glycerol 3-phosphate => 2-dodecanoyl-sn-glycerol 3-phosphate + Dodecanoate (n-C12:0) in the periplasm. Phospholipase A1 (phosphatidate, n-C12:0) (periplasm) (EC 3.1.1.32), encoded by pldA.
- H2O + 1,2-didodecanoyl-sn-glycerol 3-phosphate => 1-dodecanoyl-sn-glycerol 3-phosphate + Dodecanoate (n-C12:0) + H+ in the periplasm. Phospholipase A2 (phosphatidate, n-C12:0) (periplasm) (EC 3.1.1.4), encoded by pldA.
- 1-dodecanoyl-sn-glycerol 3-phosphate + H2O => Dodecanoate (n-C12:0) + Glycerol 3-phosphate + H+ in the periplasm. Lysophospholipase L1 (2-acylglycerophosphotidate, n-C12:0) (periplasm) (EC 3.1.1.5), encoded by tesA.
- H2O + Phosphatidylglycerol (didodecanoyl, n-C12:0) => 2-Acyl-sn-glycero-3-phosphoglycerol (n-C12:0) + Dodecanoate (n-C12:0) + H+ in the periplasm. Phospholipase A1 (phosphatidylglycerol, n-C12:0) (periplasm), encoded by pldA.
- H2O + Phosphatidylglycerol (didodecanoyl, n-C12:0) => 1-Acyl-sn-glycero-3-phosphoglycerol (n-C12:0) + Dodecanoate (n-C12:0) + H+ in the periplasm. Phospholipase A2 (phosphatidylglycerol, n-C12:0) (periplasm), encoded by pldA.
- 1-Acyl-sn-glycero-3-phosphoglycerol (n-C12:0) + H2O => Dodecanoate (n-C12:0) + Glycerophosphoglycerol + H+ in the periplasm. Lysophospholipase L1 (2-acylglycerophosphoglycerol, n-C12:0) (periplasm), encoded by tesA.
- Glycerophosphoglycerol + H2O => Glycerol 3-phosphate + Glycerol + H+ in the periplasm. Glycerophosphodiester phosphodiesterase (Glycerophosphoglycerol) (EC 3.1.4.46), encoded by glpQ.
- 2 Phosphatidylglycerol (ditetradecanoyl, n-C14:0) <=> Cardiolipin (tetratetradecanoyl, n-C14:0) + Glycerol in the periplasm. Cardiolipin synthase (periplasmic, n-C14:0), encoded by cls or ybhO.
- Cardiolipin (tetratetradecanoyl, n-C14:0) + H2O => H+ + 1,2-ditetradecanoyl-sn-glycerol 3-phosphate + Phosphatidylglycerol (ditetradecanoyl, n-C14:0) in the periplasm. Cardiolipin hydrolase (periplasm, n-C14:0), no gene assigned.
- H2O + 1,2-ditetradecanoyl-sn-glycerol 3-phosphate => 1,2-Diacyl-sn-glycerol (ditetradecanoyl, n-C14:0) + Phosphate in the periplasm. Phosphatidate phosphatase (periplasmic, n-C14:0), encoded by pgpB.
- H2O + 1,2-ditetradecanoyl-sn-glycerol 3-phosphate => 2-tetradecanoyl-sn-glycerol 3-phosphate + Tetradecanoate (n-C14:0) in the periplasm. Phospholipase A1 (phosphatidate, n-C14:0) (periplasm) (EC 3.1.1.32), encoded by pldA.
- H2O + 1,2-ditetradecanoyl-sn-glycerol 3-phosphate => 1-tetradecanoyl-sn-glycerol 3-phosphate + H+ + Tetradecanoate (n-C14:0) in the periplasm. Phospholipase A2 (phosphatidate, n-C14:0) (periplasm) (EC 3.1.1.4), encoded by pldA.
- 1-tetradecanoyl-sn-glycerol 3-phosphate + H2O => Glycerol 3-phosphate + H+ + Tetradecanoate (n-C14:0) in the periplasm. Lysophospholipase L1 (2-acylglycerophosphotidate, n-C14:0) (periplasm) (EC 3.1.1.5), encoded by tesA.
- H2O + Phosphatidylglycerol (ditetradecanoyl, n-C14:0) => 2-Acyl-sn-glycero-3-phosphoglycerol (n-C14:0) + H+ + Tetradecanoate (n-C14:0) in the periplasm. Phospholipase A1 (phosphatidylglycerol, n-C14:0) (periplasm), encoded by pldA.
- H2O + Phosphatidylglycerol (ditetradecanoyl, n-C14:0) => 1-Acyl-sn-glycero-3-phosphoglycerol (n-C14:0) + H+ + Tetradecanoate (n-C14:0) in the periplasm. Phospholipase A2 (phosphatidylglycerol, n-C14:0) (periplasm), encoded by pldA.
- 1-Acyl-sn-glycero-3-phosphoglycerol (n-C14:0) + H2O => Glycerophosphoglycerol + H+ + Tetradecanoate (n-C14:0) in the periplasm. Lysophospholipase L1 (2-acylglycerophosphoglycerol, n-C14:0) (periplasm), encoded by tesA.
- 2 Phosphatidylglycerol (ditetradec-7-enoyl, n-C14:1) <=> Cardiolipin (tetratetradec-7-enoyl, n-C14:1) + Glycerol in the periplasm. Cardiolipin synthase (periplasmic, n-C14:1), encoded by ybhO or cls.
- Cardiolipin (tetratetradec-7-enoyl, n-C14:1) + H2O => H+ + 1,2-ditetradec-7-enoyl-sn-glycerol 3-phosphate + Phosphatidylglycerol (ditetradec-7-enoyl, n-C14:1) in the periplasm. Cardiolipin hydrolase (periplasm, n-C14:1), no gene assigned.
- H2O + 1,2-ditetradec-7-enoyl-sn-glycerol 3-phosphate => 1,2-Diacyl-sn-glycerol (ditetradec-7-enoyl, n-C14:1) + Phosphate in the periplasm. Phosphatidate phosphatase (periplasmic, n-C14:1), encoded by pgpB.
- H2O + 1,2-ditetradec-7-enoyl-sn-glycerol 3-phosphate => 2-tetradec-7-enoyl-sn-glycerol 3-phosphate + Tetradecenoate (n-C14:1) in the periplasm. Phospholipase A1 (phosphatidate, n-C14:1) (periplasm) (EC 3.1.1.32), encoded by pldA.
- H2O + 1,2-ditetradec-7-enoyl-sn-glycerol 3-phosphate => 1-tetradec-7-enoyl-sn-glycerol 3-phosphate + H+ + Tetradecenoate (n-C14:1) in the periplasm. Phospholipase A2 (phosphatidate, n-C14:1) (periplasm) (EC 3.1.1.4), encoded by pldA.
- 1-tetradec-7-enoyl-sn-glycerol 3-phosphate + H2O => Glycerol 3-phosphate + H+ + Tetradecenoate (n-C14:1) in the periplasm. Lysophospholipase L1 (2-acylglycerophosphotidate, n-C14:1) (periplasm) (EC 3.1.1.5), encoded by tesA.
- H2O + Phosphatidylglycerol (ditetradec-7-enoyl, n-C14:1) => 2-Acyl-sn-glycero-3-phosphoglycerol (n-C14:1) + H+ + Tetradecenoate (n-C14:1) in the periplasm. Phospholipase A1 (phosphatidylglycerol, n-C14:1) (periplasm), encoded by pldA.
- H2O + Phosphatidylglycerol (ditetradec-7-enoyl, n-C14:1) => 1-Acyl-sn-glycero-3-phosphoglycerol (n-C14:1) + H+ + Tetradecenoate (n-C14:1) in the periplasm. Phospholipase A2 (phosphatidylglycerol, n-C14:1) (periplasm), encoded by pldA.
- 1-Acyl-sn-glycero-3-phosphoglycerol (n-C14:1) + H2O => Glycerophosphoglycerol + H+ + Tetradecenoate (n-C14:1) in the periplasm. Lysophospholipase L1 (2-acylglycerophosphoglycerol, n-C14:1) (periplasm), encoded by tesA.
- 2 Phosphatidylglycerol (dihexadecanoyl, n-C16:0) <=> Cardiolipin (tetrahexadecanoyl, n-C16:0) + Glycerol in the periplasm. Cardiolipin synthase (periplasmic, n-C16:0), encoded by ybhO or cls.
- Cardiolipin (tetrahexadecanoyl, n-C16:0) + H2O => H+ + 1,2-dihexadecanoyl-sn-glycerol 3-phosphate + Phosphatidylglycerol (dihexadecanoyl, n-C16:0) in the periplasm. Cardiolipin hydrolase (periplasm, n-C16:0), no gene assigned.
- H2O + 1,2-dihexadecanoyl-sn-glycerol 3-phosphate => 1,2-Diacyl-sn-glycerol (dihexadecanoyl, n-C16:0) + Phosphate in the periplasm. Phosphatidate phosphatase (periplasmic, n-C16:0) (EC 3.1.3.4), encoded by pgpB.
- H2O + 1,2-dihexadecanoyl-sn-glycerol 3-phosphate => 2-hexadecanoyl-sn-glycerol 3-phosphate + Hexadecanoate (n-C16:0) in the periplasm. Phospholipase A1 (phosphatidate, n-C16:0) (periplasm) (EC 3.1.1.32), encoded by pldA.
- H2O + 1,2-dihexadecanoyl-sn-glycerol 3-phosphate => 1-hexadecanoyl-sn-glycerol 3-phosphate + H+ + Hexadecanoate (n-C16:0) in the periplasm. Phospholipase A2 (phosphatidate, n-C16:0) (periplasm) (EC 3.1.1.4), encoded by pldA.
- 1-hexadecanoyl-sn-glycerol 3-phosphate + H2O => Glycerol 3-phosphate + H+ + Hexadecanoate (n-C16:0) in the periplasm. Lysophospholipase L1 (2-acylglycerophosphotidate, n-C16:0) (periplasm) (EC 3.1.1.5), encoded by tesA.
- H2O + Phosphatidylglycerol (dihexadecanoyl, n-C16:0) => 2-Acyl-sn-glycero-3-phosphoglycerol (n-C16:0) + H+ + Hexadecanoate (n-C16:0) in the periplasm. Phospholipase A1 (phosphatidylglycerol, n-C16:0) (periplasm), encoded by pldA.
- H2O + Phosphatidylglycerol (dihexadecanoyl, n-C16:0) => 1-Acyl-sn-glycero-3-phosphoglycerol (n-C16:0) + H+ + Hexadecanoate (n-C16:0) in the periplasm. Phospholipase A2 (phosphatidylglycerol, n-C16:0) (periplasm), encoded by pldA.
- 1-Acyl-sn-glycero-3-phosphoglycerol (n-C16:0) + H2O => Glycerophosphoglycerol + H+ + Hexadecanoate (n-C16:0) in the periplasm. Lysophospholipase L1 (2-acylglycerophosphoglycerol, n-C16:0) (periplasm), encoded by tesA.
- 2 Phosphatidylglycerol (dihexadec-9-enoyl, n-C16:1) <=> Cardiolipin (tetrahexadec-9-enoyl, n-C16:1) + Glycerol in the periplasm. Cardiolipin synthase (periplasmic, n-C16:1), encoded by cls or ybhO.
- Cardiolipin (tetrahexadec-9-enoyl, n-C16:1) + H2O => H+ + 1,2-dihexadec-9-enoyl-sn-glycerol 3-phosphate + Phosphatidylglycerol (dihexadec-9-enoyl, n-C16:1) in the periplasm. Cardiolipin hydrolase (periplasm, n-C16:1), no gene assigned.
- H2O + 1,2-dihexadec-9-enoyl-sn-glycerol 3-phosphate => 1,2-Diacyl-sn-glycerol (dihexadec-9-enoyl, n-C16:1) + Phosphate in the periplasm. Phosphatidate phosphatase (periplasmic, n-C16:1), encoded by pgpB.
- H2O + 1,2-dihexadec-9-enoyl-sn-glycerol 3-phosphate => 2-hexadec-9-enoyl-sn-glycerol 3-phosphate + Hexadecenoate (n-C16:1) in the periplasm. Phospholipase A1 (phosphatidate, n-C16:1) (periplasm), encoded by pldA.
- H2O + 1,2-dihexadec-9-enoyl-sn-glycerol 3-phosphate => 1-hexadec-9-enoyl-sn-glycerol 3-phosphate + H+ + Hexadecenoate (n-C16:1) in the periplasm. Phospholipase A2 (phosphatidate, n-C16:1) (periplasm), encoded by pldA.
- 1-hexadec-9-enoyl-sn-glycerol 3-phosphate + H2O => Glycerol 3-phosphate + H+ + Hexadecenoate (n-C16:1) in the periplasm. Lysophospholipase L1 (2-acylglycerophosphotidate, n-C16:1) (periplasm), encoded by tesA.
- H2O + Phosphatidylglycerol (dihexadec-9-enoyl, n-C16:1) => 2-Acyl-sn-glycero-3-phosphoglycerol (n-C16:1) + H+ + Hexadecenoate (n-C16:1) in the periplasm. Phospholipase A1 (phosphatidylglycerol, n-C16:1) (periplasm), encoded by pldA.
- H2O + Phosphatidylglycerol (dihexadec-9-enoyl, n-C16:1) => 1-Acyl-sn-glycero-3-phosphoglycerol (n-C16:1) + H+ + Hexadecenoate (n-C16:1) in the periplasm. Phospholipase A2 (phosphatidylglycerol, n-C16:1) (periplasm), encoded by pldA.
- 1-Acyl-sn-glycero-3-phosphoglycerol (n-C16:1) + H2O => Glycerophosphoglycerol + H+ + Hexadecenoate (n-C16:1) in the periplasm. Lysophospholipase L1 (2-acylglycerophosphoglycerol, n-C16:1) (periplasm), encoded by tesA.
- 2 Phosphatidylglycerol (dioctadecanoyl, n-C18:0) <=> Cardiolipin (tetraoctadecanoyl, n-C18:0) + Glycerol in the periplasm. Cardiolipin synthase (periplasmic, n-C18:0), encoded by ybhO or cls.
- Cardiolipin (tetraoctadecanoyl, n-C18:0) + H2O => H+ + 1,2-dioctadecanoyl-sn-glycerol 3-phosphate + Phosphatidylglycerol (dioctadecanoyl, n-C18:0) in the periplasm. Cardiolipin hydrolase (periplasm, n-C18:0), no gene assigned.
- H2O + 1,2-dioctadecanoyl-sn-glycerol 3-phosphate => 1,2-Diacyl-sn-glycerol (dioctadecanoyl, n-C18:0) + Phosphate in the periplasm. Phosphatidate phosphatase (periplasmic, n-C18:0), encoded by pgpB.
- H2O + 1,2-dioctadecanoyl-sn-glycerol 3-phosphate => 2-octadecanoyl-sn-glycerol 3-phosphate + Octadecanoate (n-C18:0) in the periplasm. Phospholipase A1 (phosphatidate, n-C18:0) (periplasm) (EC 3.1.1.32), encoded by pldA.
- H2O + 1,2-dioctadecanoyl-sn-glycerol 3-phosphate => 1-octadecanoyl-sn-glycerol 3-phosphate + H+ + Octadecanoate (n-C18:0) in the periplasm. Phospholipase A2 (phosphatidate, n-C18:0) (periplasm) (EC 3.1.1.4), encoded by pldA.
- 1-octadecanoyl-sn-glycerol 3-phosphate + H2O => Glycerol 3-phosphate + H+ + Octadecanoate (n-C18:0) in the periplasm. Lysophospholipase L1 (2-acylglycerophosphotidate, n-C18:0) (periplasm) (EC 3.1.1.5), encoded by tesA.
- H2O + Phosphatidylglycerol (dioctadecanoyl, n-C18:0) => 2-Acyl-sn-glycero-3-phosphoglycerol (n-C18:0) + H+ + Octadecanoate (n-C18:0) in the periplasm. Phospholipase A1 (phosphatidylglycerol, n-C18:0) (periplasm), encoded by pldA.
- H2O + Phosphatidylglycerol (dioctadecanoyl, n-C18:0) => 1-Acyl-sn-glycero-3-phosphoglycerol (n-C18:0) + H+ + Octadecanoate (n-C18:0) in the periplasm. Phospholipase A2 (phosphatidylglycerol, n-C18:0) (periplasm), encoded by pldA.
- 1-Acyl-sn-glycero-3-phosphoglycerol (n-C18:0) + H2O => Glycerophosphoglycerol + H+ + Octadecanoate (n-C18:0) in the periplasm. Lysophospholipase L1 (2-acylglycerophosphoglycerol, n-C18:0) (periplasm), encoded by tesA.
- 2 Phosphatidylglycerol (dioctadec-11-enoyl, n-C18:1) <=> Cardiolipin (tetraoctadec-11-enoyl, n-C18:1) + Glycerol in the periplasm. Cardiolipin synthase (periplasmic, n-C18:1), encoded by ybhO or cls.
- Cardiolipin (tetraoctadec-11-enoyl, n-C18:1) + H2O => H+ + 1,2-dioctadec-11-enoyl-sn-glycerol 3-phosphate + Phosphatidylglycerol (dioctadec-11-enoyl, n-C18:1) in the periplasm. Cardiolipin hydrolase (periplasm, n-C18:1), no gene assigned.
- H2O + 1,2-dioctadec-11-enoyl-sn-glycerol 3-phosphate => 1,2-Diacyl-sn-glycerol (dioctadec-11-enoyl, n-C18:1) + Phosphate in the periplasm. Phosphatidate phosphatase (periplasmic, n-C18:1), encoded by pgpB.
- H2O + 1,2-dioctadec-11-enoyl-sn-glycerol 3-phosphate => 2-octadec-11-enoyl-sn-glycerol 3-phosphate + Octadecenoate (n-C18:1) in the periplasm. Phospholipase A1 (phosphatidate, n-C18:1) (periplasm), encoded by pldA.
- H2O + 1,2-dioctadec-11-enoyl-sn-glycerol 3-phosphate => 1-octadec-11-enoyl-sn-glycerol 3-phosphate + H+ + Octadecenoate (n-C18:1) in the periplasm. Phospholipase A2 (phosphatidate, n-C18:1) (periplasm), encoded by pldA.
- 1-octadec-11-enoyl-sn-glycerol 3-phosphate + H2O => Glycerol 3-phosphate + H+ + Octadecenoate (n-C18:1) in the periplasm. Lysophospholipase L1 (2-acylglycerophosphotidate, n-C18:1) (periplasm), encoded by tesA.
- H2O + Phosphatidylglycerol (dioctadec-11-enoyl, n-C18:1) => 2-Acyl-sn-glycero-3-phosphoglycerol (n-C18:1) + H+ + Octadecenoate (n-C18:1) in the periplasm. Phospholipase A1 (phosphatidylglycerol, n-C18:1) (periplasm), encoded by pldA.
- H2O + Phosphatidylglycerol (dioctadec-11-enoyl, n-C18:1) => 1-Acyl-sn-glycero-3-phosphoglycerol (n-C18:1) + H+ + Octadecenoate (n-C18:1) in the periplasm. Phospholipase A2 (phosphatidylglycerol, n-C18:1) (periplasm), encoded by pldA.
- 1-Acyl-sn-glycero-3-phosphoglycerol (n-C18:1) + H2O => Glycerophosphoglycerol + H+ + Octadecenoate (n-C18:1) in the periplasm. Lysophospholipase L1 (2-acylglycerophosphoglycerol, n-C18:1) (periplasm), encoded by tesA.
- 2-Acyl-sn-glycero-3-phosphoglycerol (n-C14:0) + H2O => Glycerophosphoglycerol + H+ + Tetradecanoate (n-C14:0) in the cytosol. Lysophospholipase L2 (2-acylglycerophosphoglycerol, n-C14:0), encoded by pldB.
- H2O + Phosphatidylglycerophosphate (ditetradecanoyl, n-C14:0) => Phosphatidylglycerol (ditetradecanoyl, n-C14:0) + Phosphate in the periplasm. Phosphatidylglycerol phosphate phosphatase (periplasm, n-C14:0), encoded by pgpA or pgpB.
- 2-Acyl-sn-glycero-3-phosphoglycerol (n-C14:1) + H2O => Glycerophosphoglycerol + H+ + Tetradecenoate (n-C14:1) in the cytosol. Lysophospholipase L2 (2-acylglycerophosphoglycerol, n-C14:1), encoded by pldB.
- H2O + Phosphatidylglycerophosphate (ditetradec-7-enoyl, n-C14:1) => Phosphatidylglycerol (ditetradec-7-enoyl, n-C14:1) + Phosphate in the periplasm. Phosphatidylglycerol phosphate phosphatase (periplasm, n-C14:1), encoded by pgpA or pgpB.
- H2O + Phosphatidylglycerophosphate (dihexadecanoyl, n-C16:0) => Phosphatidylglycerol (dihexadecanoyl, n-C16:0) + Phosphate in the periplasm. Phosphatidylglycerol phosphate phosphatase (periplasm, n-C16:0) (EC 3.1.3.27), encoded by pgpA or pgpB.
- 2-Acyl-sn-glycero-3-phosphoglycerol (n-C16:0) + H2O => Glycerophosphoglycerol + H+ + Hexadecanoate (n-C16:0) in the cytosol. Lysophospholipase L2 (2-acylglycerophosphoglycerol, n-C16:0), encoded by pldB.
- H2O + Phosphatidylglycerophosphate (dihexadec-9-enoyl, n-C16:1) => Phosphatidylglycerol (dihexadec-9-enoyl, n-C16:1) + Phosphate in the periplasm. Phosphatidylglycerol phosphate phosphatase (periplasm, n-C16:1) (EC 3.1.3.27), encoded by pgpA or pgpB.
- H2O + Phosphatidylglycerophosphate (dioctadecanoyl, n-C18:0) => Phosphatidylglycerol (dioctadecanoyl, n-C18:0) + Phosphate in the periplasm. Phosphatidylglycerol phosphate phosphatase (periplasm, n-C18:0) (EC 3.1.3.27), encoded by pgpA or pgpB.
- H2O + Phosphatidylglycerophosphate (dioctadec-11-enoyl, n-C18:1) => Phosphatidylglycerol (dioctadec-11-enoyl, n-C18:1) + Phosphate in the periplasm. Phosphatidylglycerol phosphate phosphatase (periplasm, n-C18:1) (EC 3.1.3.27), encoded by pgpA or pgpB.
- 2-Acyl-sn-glycero-3-phosphoglycerol (n-C16:1) + H2O => Glycerophosphoglycerol + H+ + Hexadecenoate (n-C16:1) in the cytosol. Lysophospholipase L2 (2-acylglycerophosphoglycerol, n-C16:1), encoded by pldB.
- 2-Acyl-sn-glycero-3-phosphoglycerol (n-C18:0) + H2O => Glycerophosphoglycerol + H+ + Octadecanoate (n-C18:0) in the cytosol. Lysophospholipase L2 (2-acylglycerophosphoglycerol, n-C18:0), encoded by pldB.
- 2-Acyl-sn-glycero-3-phosphoglycerol (n-C18:1) + H2O => Glycerophosphoglycerol + H+ + Octadecenoate (n-C18:1) in the cytosol. Lysophospholipase L2 (2-acylglycerophosphoglycerol, n-C18:1), encoded by pldB.
- H2O + Phosphatidylethanolamine (didodecanoyl, n-C12:0) => 2-Acyl-sn-glycero-3-phosphoethanolamine (n-C12:0) + Dodecanoate (n-C12:0) + H+ in the periplasm. Phospholipase A1 (phosphatidylethanolamine, n-C12:0) (periplasm), encoded by pldA.
- H2O + Phosphatidylethanolamine (ditetradecanoyl, n-C14:0) => 2-Acyl-sn-glycero-3-phosphoethanolamine (n-C14:0) + H+ + Tetradecanoate (n-C14:0) in the periplasm. Phospholipase A1 (phosphatidylethanolamine, n-C14:0) (periplasm), encoded by pldA.
- H2O + Phosphatidylethanolamine (ditetradec-7-enoyl, n-C14:1) => 2-Acyl-sn-glycero-3-phosphoethanolamine (n-C14:1) + H+ + Tetradecenoate (n-C14:1) in the periplasm. Phospholipase A1 (phosphatidylethanolamine, n-C14:1) (periplasm), encoded by pldA.
- H2O + Phosphatidylethanolamine (dihexadecanoyl, n-C16:0) => 2-Acyl-sn-glycero-3-phosphoethanolamine (n-C16:0) + H+ + Hexadecanoate (n-C16:0) in the periplasm. Phospholipase A1 (phosphatidylethanolamine, n-C16:0) (periplasm) (EC 3.1.1.32), encoded by pldA.
- H2O + Phosphatidylethanolamine (dihexadec-9enoyl, n-C16:1) => 2-Acyl-sn-glycero-3-phosphoethanolamine (n-C16:1) + H+ + Hexadecenoate (n-C16:1) in the periplasm. Phospholipase A1 (phosphatidylethanolamine, n-C16:1) (periplasm), encoded by pldA.
- H2O + Phosphatidylethanolamine (dioctadecanoyl, n-C18:0) => 2-Acyl-sn-glycero-3-phosphoethanolamine (n-C18:0) + H+ + Octadecanoate (n-C18:0) in the periplasm. Phospholipase A1 (phosphatidylethanolamine, n-C18:0) (periplasm) (EC 3.1.1.32), encoded by pldA.
- H2O + Phosphatidylethanolamine (dioctadec-11-enoyl, n-C18:1) => 2-Acyl-sn-glycero-3-phosphoethanolamine (n-C18:1) + H+ + Octadecenoate (n-C18:1) in the periplasm. Phospholipase A1 (phosphatidylethanolamine, n-C18:1) (periplasm), encoded by pldA.
- H2O + Phosphatidylethanolamine (didodecanoyl, n-C12:0) => 1-Acyl-sn-glycero-3-phosphoethanolamine (n-C12:0) + Dodecanoate (n-C12:0) + H+ in the periplasm. Phospholipase A2 (phosphatidylethanolamine, n-C12:0) (periplasm), encoded by pldA.
- 1-Acyl-sn-glycero-3-phosphoethanolamine (n-C12:0) + H2O => Dodecanoate (n-C12:0) + Sn-Glycero-3-phosphoethanolamine + H+ in the periplasm. Lysophospholipase L1 (2-acylglycerophosphoethanolamine, n-C12:0) (periplasm), encoded by tesA.
- Sn-Glycero-3-phosphoethanolamine + H2O => Ethanolamine + Glycerol 3-phosphate + H+ in the periplasm. Glycerophosphodiester phosphodiesterase (Glycerophosphoethanolamine) (EC 3.1.4.46, 3.1.4.2), encoded by glpQ.
- H2O + Phosphatidylethanolamine (ditetradecanoyl, n-C14:0) => 1-Acyl-sn-glycero-3-phosphoethanolamine (n-C14:0) + H+ + Tetradecanoate (n-C14:0) in the periplasm. Phospholipase A2 (phosphatidylethanolamine, n-C14:0) (periplasm), encoded by pldA.
- 1-Acyl-sn-glycero-3-phosphoethanolamine (n-C14:0) + H2O => Sn-Glycero-3-phosphoethanolamine + H+ + Tetradecanoate (n-C14:0) in the periplasm. Lysophospholipase L1 (2-acylglycerophosphoethanolamine, n-C14:0) (periplasm), encoded by tesA.
- H2O + Phosphatidylethanolamine (ditetradec-7-enoyl, n-C14:1) => 1-Acyl-sn-glycero-3-phosphoethanolamine (n-C14:1) + H+ + Tetradecenoate (n-C14:1) in the periplasm. Phospholipase A2 (phosphatidylethanolamine, n-C14:1) (periplasm), encoded by pldA.
- 1-Acyl-sn-glycero-3-phosphoethanolamine (n-C14:1) + H2O => Sn-Glycero-3-phosphoethanolamine + H+ + Tetradecenoate (n-C14:1) in the periplasm. Lysophospholipase L1 (2-acylglycerophosphoethanolamine, n-C14:1) (periplasm), encoded by tesA.
- H2O + Phosphatidylethanolamine (dihexadecanoyl, n-C16:0) => 1-Acyl-sn-glycero-3-phosphoethanolamine (n-C16:0) + H+ + Hexadecanoate (n-C16:0) in the periplasm. Phospholipase A2 (phosphatidylethanolamine, n-C16:0) (periplasm), encoded by pldA.
- 1-Acyl-sn-glycero-3-phosphoethanolamine (n-C16:0) + H2O => Sn-Glycero-3-phosphoethanolamine + H+ + Hexadecanoate (n-C16:0) in the periplasm. Lysophospholipase L1 (2-acylglycerophosphoethanolamine, n-C16:0) (periplasm), encoded by tesA.
- H2O + Phosphatidylethanolamine (dihexadec-9enoyl, n-C16:1) => 1-Acyl-sn-glycero-3-phosphoethanolamine (n-C16:1) + H+ + Hexadecenoate (n-C16:1) in the periplasm. Phospholipase A2 (phosphatidylethanolamine, n-C16:1) (periplasm), encoded by pldA.
- 1-Acyl-sn-glycero-3-phosphoethanolamine (n-C16:1) + H2O => Sn-Glycero-3-phosphoethanolamine + H+ + Hexadecenoate (n-C16:1) in the periplasm. Lysophospholipase L1 (2-acylglycerophosphoethanolamine, n-C16:1) (periplasm), encoded by tesA.
- H2O + Phosphatidylethanolamine (dioctadecanoyl, n-C18:0) => 1-Acyl-sn-glycero-3-phosphoethanolamine (n-C18:0) + H+ + Octadecanoate (n-C18:0) in the periplasm. Phospholipase A2 (phosphatidylethanolamine, n-C18:0) (periplasm), encoded by pldA.
- 1-Acyl-sn-glycero-3-phosphoethanolamine (n-C18:0) + H2O => Sn-Glycero-3-phosphoethanolamine + H+ + Octadecanoate (n-C18:0) in the periplasm. Lysophospholipase L1 (2-acylglycerophosphoethanolamine, n-C18:0) (periplasm), encoded by tesA.
- H2O + Phosphatidylethanolamine (dioctadec-11-enoyl, n-C18:1) => 1-Acyl-sn-glycero-3-phosphoethanolamine (n-C18:1) + H+ + Octadecenoate (n-C18:1) in the periplasm. Phospholipase A2 (phosphatidylethanolamine, n-C18:1) (periplasm), encoded by pldA.
- 1-Acyl-sn-glycero-3-phosphoethanolamine (n-C18:1) + H2O => Sn-Glycero-3-phosphoethanolamine + H+ + Octadecenoate (n-C18:1) in the periplasm. Lysophospholipase L1 (2-acylglycerophosphoethanolamine, n-C18:1) (periplasm), encoded by tesA.